RHEA:57944: harderoheme III + H2O2 + H(+) = heme b + CO2 + 2 H2O

Participants:
- harderoheme III [harderoheme III(3−)]: CHEBI:142463; formula C35H31FeN4O6, charge -3; SMILES C=Cc1c(C)c2n3c1C=C1C(C)=C(CCC(=O)[O-])C4=[N+]1[Fe-2]31n3c(c(C)c(CCC(=O)[O-])c3=CC3=[N+]1C(=C2)C(C)=C3CCC(=O)[O-])=C4
- H2O2 [hydrogen peroxide]: CHEBI:16240; formula H2O2, charge 0; SMILES OO
- H(+) [hydron]: CHEBI:15378; formula H, charge 1; SMILES [H+]
- heme b [ferroheme b(2−)]: CHEBI:60344; formula C34H30FeN4O4, charge -2; SMILES C=CC1=C(C)C2=Cc3c(C=C)c(C)c4n3[Fe-2]35n6c(c(C)c(CCC(=O)[O-])c6=CC6=[N+]3C(=C4)C(C)=C6CCC(=O)[O-])=CC1=[N+]25
- CO2 [carbon dioxide]: CHEBI:16526; formula CO2, charge 0; SMILES O=C=O
- 2 x H2O [water]: CHEBI:15377; formula H2O, charge 0; SMILES O
Reaction SMILES (left to right): C=CC1=C2/C=C3/C(C)=C(CCC(=O)[O-])C4=[N+]3[Fe-2]35N2C(=C1C)/C=C1/C(C)=C(CCC(=O)[O-])C(=[N+]13)C=C1C(CCC(=O)[O-])=C(C)/C(=C/4)N15.[H]OO[H].[H+]>>C=CC1=C(C)/C2=C/C3=C(C=C)C(C)=C4/C=C5/C(C)=C(CCC(=O)[O-])C6=[N+]5[Fe-2]5(N43)N3C(=C6)C(CCC(=O)[O-])=C(C)/C3=C/C1=[N+]25.O=C=O.[H]O[H].[H]O[H]
Status: approved, chemically balanced.
Cross-references: MetaCyc RXN-19756
Comment: RHEA:57944 part of RHEA:56516

Enzymes curated in Swiss-Prot (58 proteins, 58 organisms):
- Geobacillus stearothermophilus (strain DSM 13240 / CIP 106956 / 10): chdC, Coproheme decarboxylase (A0A0K2H9D8; physiological direction left-to-right; experimental; PMID:27936663)
- Listeria monocytogenes serovar 1/2a (strain ATCC BAA-679 / EGD-e): chdC, Coproheme decarboxylase (Q8Y5F1; physiological direction left-to-right; experimental; PMID:31423350, PMID:27758026)
- Staphylococcus aureus (strain Newman): chdC, Coproheme decarboxylase (A6QEP0; physiological direction left-to-right; experimental; PMID:26083961, PMID:27936663)
- Bacillus anthracis: chdC, Coproheme decarboxylase (Q81JR3; physiological direction left-to-right; by sequence model)
- Bacillus anthracis (strain A0248): chdC, Coproheme decarboxylase (C3P2E9; physiological direction left-to-right; by sequence model)
- Bacillus anthracis (strain CDC 684 / NRRL 3495): chdC, Coproheme decarboxylase (C3LFR7; physiological direction left-to-right; by sequence model)
- Bacillus cereus (strain 03BB102): chdC, Coproheme decarboxylase (C1EQ58; physiological direction left-to-right; by sequence model)
- Bacillus cereus (strain AH187): chdC, Coproheme decarboxylase (B7HYE9; physiological direction left-to-right; by sequence model)
- Bacillus cereus (strain AH820): chdC, Coproheme decarboxylase (B7JHL3; physiological direction left-to-right; by sequence model)
- Bacillus cereus (strain ATCC 10987 / NRS 248): chdC, Coproheme decarboxylase (Q72X61; physiological direction left-to-right; by sequence model)
- Bacillus cereus (strain ATCC 14579 / DSM 31 / CCUG 7414 / JCM 2152 / NBRC 15305 / NCIMB 9373 / NCTC 2599 / NRRL B-3711): chdC, Coproheme decarboxylase (Q814N7; physiological direction left-to-right; by sequence model)
- Bacillus cereus (strain B4264): chdC, Coproheme decarboxylase (B7HG50; physiological direction left-to-right; by sequence model)
- Bacillus cereus (strain G9842): chdC, Coproheme decarboxylase (B7IRR8; physiological direction left-to-right; by sequence model)
- Bacillus cereus (strain Q1): chdC, Coproheme decarboxylase (B9IS21; physiological direction left-to-right; by sequence model)
- Bacillus cereus (strain ZK / E33L): chdC, Coproheme decarboxylase (Q630L2; physiological direction left-to-right; by sequence model)
- Bacillus cytotoxicus (strain DSM 22905 / CIP 110041 / 391-98 / NVH 391-98): chdC, Coproheme decarboxylase (A7GVD5; physiological direction left-to-right; by sequence model)
- Bacillus licheniformis (strain ATCC 14580 / DSM 13 / JCM 2505 / CCUG 7422 / NBRC 12200 / NCIMB 9375 / NCTC 10341 / NRRL NRS-1264 / Gibson 46): chdC, Coproheme decarboxylase (Q65DQ3; physiological direction left-to-right; by sequence model)
- Bacillus mycoides (strain KBAB4) (Bacillus weihenstephanensis): chdC, Coproheme decarboxylase (A9VSI0; physiological direction left-to-right; by sequence model)
- Bacillus subtilis (strain 168): chdC, Coproheme decarboxylase (P39645; physiological direction left-to-right; by sequence model)
- Bacillus thuringiensis (strain Al Hakam): chdC, Coproheme decarboxylase (A0RLH0; physiological direction left-to-right; by sequence model)
- Bacillus thuringiensis subsp. konkukian (strain 97-27): chdC, Coproheme decarboxylase (Q6HAP7; physiological direction left-to-right; by sequence model)
- Bacillus velezensis (strain DSM 23117 / BGSC 10A6 / LMG 26770 / FZB42) (Bacillus amyloliquefaciens subsp. plantarum): chdC, Coproheme decarboxylase (A7Z9Y9; physiological direction left-to-right; by sequence model)
- Cutibacterium acnes (strain DSM 16379 / KPA171202) (Propionibacterium acnes): PPA0308, Coproporphyrin-dependent heme b biosynthesis bifunctional protein (P0DTW0; physiological direction left-to-right; by similarity)
- Geobacillus kaustophilus (strain HTA426): chdC, Coproheme decarboxylase (Q5KUD5; physiological direction left-to-right; by sequence model)
- Geobacillus sp. (strain WCH70): chdC, Coproheme decarboxylase (C5D9S7; physiological direction left-to-right; by sequence model)
- Geobacillus thermodenitrificans (strain NG80-2): chdC, Coproheme decarboxylase (A4ITP5; physiological direction left-to-right; by sequence model)
- Halalkalibacterium halodurans (strain ATCC BAA-125 / DSM 18197 / FERM 7344 / JCM 9153 / C-125) (Bacillus halodurans): chdC, Coproheme decarboxylase (Q9K6A4; physiological direction left-to-right; by sequence model)
- Listeria innocua serovar 6a (strain ATCC BAA-680 / CLIP 11262): chdC, Coproheme decarboxylase (Q929Q6; physiological direction left-to-right; by sequence model)
- Listeria monocytogenes serotype 4a (strain HCC23): chdC, Coproheme decarboxylase (B8DH02; physiological direction left-to-right; by sequence model)
- Listeria monocytogenes serotype 4b (strain CLIP80459): chdC, Coproheme decarboxylase (C1KX66; physiological direction left-to-right; by sequence model)
- Listeria monocytogenes serotype 4b (strain F2365): chdC, Coproheme decarboxylase (Q71XQ0; physiological direction left-to-right; by sequence model)
- Listeria welshimeri serovar 6b (strain ATCC 35897 / DSM 20650 / CCUG 15529 / CIP 8149 / NCTC 11857 / SLCC 5334 / V8): chdC, Coproheme decarboxylase (A0AKL8; physiological direction left-to-right; by sequence model)
- Mycobacterium tuberculosis (strain ATCC 25618 / H37Rv): chdC, Coproheme decarboxylase (P9WL45; physiological direction left-to-right; by similarity)
- Mycobacterium tuberculosis (strain CDC 1551 / Oshkosh): chdC, Coproheme decarboxylase (P9WL44; physiological direction left-to-right; by sequence model)
- Mycolicibacterium smegmatis (strain ATCC 700084 / mc(2)155) (Mycobacterium smegmatis): chdC, Coproheme decarboxylase (A0QW25; physiological direction left-to-right; by sequence model)
- Oceanobacillus iheyensis (strain DSM 14371 / CIP 107618 / JCM 11309 / KCTC 3954 / HTE831): chdC, Coproheme decarboxylase (Q8EM37; physiological direction left-to-right; by sequence model)
- Shouchella clausii (strain KSM-K16) (Alkalihalobacillus clausii): chdC, Coproheme decarboxylase (Q5WB17; physiological direction left-to-right; by sequence model)
- Staphylococcus aureus (strain COL): chdC, Coproheme decarboxylase (Q5HI89; physiological direction left-to-right; by sequence model)
- Staphylococcus aureus (strain JH1): chdC, Coproheme decarboxylase (A6TZ65; physiological direction left-to-right; by sequence model)
- Staphylococcus aureus (strain JH9): chdC, Coproheme decarboxylase (A5IQE1; physiological direction left-to-right; by sequence model)
- Staphylococcus aureus (strain MRSA252): chdC, Coproheme decarboxylase (Q6GJ81; physiological direction left-to-right; by sequence model)
- Staphylococcus aureus (strain MSSA476): chdC, Coproheme decarboxylase (Q6GBP9; physiological direction left-to-right; by sequence model)
- Staphylococcus aureus (strain MW2): chdC, Coproheme decarboxylase (Q8NXW5; physiological direction left-to-right; by sequence model)
- Staphylococcus aureus (strain Mu3 / ATCC 700698): chdC, Coproheme decarboxylase (A7WZ30; physiological direction left-to-right; by sequence model)
- Staphylococcus aureus (strain Mu50 / ATCC 700699): chdC, Coproheme decarboxylase (Q99W24; physiological direction left-to-right; by sequence model)
- Staphylococcus aureus (strain N315): chdC, Coproheme decarboxylase (Q7A759; physiological direction left-to-right; by sequence model)
- Staphylococcus aureus (strain NCTC 8325 / PS 47): chdC, Coproheme decarboxylase (Q2G0J1; physiological direction left-to-right; by sequence model; PMID:25908396)
- Staphylococcus aureus (strain USA300 / TCH1516): chdC, Coproheme decarboxylase (A8YZT4; physiological direction left-to-right; by sequence model)
- Staphylococcus aureus (strain USA300): chdC, Coproheme decarboxylase (Q2FJ56; physiological direction left-to-right; by sequence model)
- Staphylococcus aureus (strain bovine RF122 / ET3-1): chdC, Coproheme decarboxylase (Q2YS77; physiological direction left-to-right; by sequence model)
- Staphylococcus carnosus (strain TM300): chdC, Coproheme decarboxylase (B9DKR5; physiological direction left-to-right; by sequence model)
- Staphylococcus epidermidis (strain ATCC 12228 / FDA PCI 1200): chdC, Coproheme decarboxylase (Q8CTQ2; physiological direction left-to-right; by sequence model)
- Staphylococcus epidermidis (strain ATCC 35984 / DSM 28319 / BCRC 17069 / CCUG 31568 / BM 3577 / RP62A): chdC, Coproheme decarboxylase (Q5HRF8; physiological direction left-to-right; by sequence model)
- Staphylococcus haemolyticus (strain JCSC1435): chdC, Coproheme decarboxylase (Q4L3R3; physiological direction left-to-right; by sequence model)
- Staphylococcus saprophyticus subsp. saprophyticus (strain ATCC 15305 / DSM 20229 / NCIMB 8711 / NCTC 7292 / S-41): chdC, Coproheme decarboxylase (Q49VE0; physiological direction left-to-right; by sequence model)
- Streptomyces coelicolor (strain ATCC BAA-471 / A3(2) / M145): chdC, Coproheme decarboxylase (O69830; physiological direction left-to-right; by sequence model)
- Thermus thermophilus (strain ATCC 27634 / DSM 579 / HB8): chdC, Coproheme decarboxylase (Q5SHL6; physiological direction left-to-right; by sequence model)
- Thermus thermophilus (strain ATCC BAA-163 / DSM 7039 / HB27): chdC, Coproheme decarboxylase (Q72HY0; physiological direction left-to-right; by sequence model)

Literature: PMID:25646457, PMID:27936663, PMID:27597779, PMID:27982566, PMID:26858461, PMID:20543190, PMID:25711532, PMID:26083961, PMID:27758026
